EC 1.8.1.7: glutathione-disulfide reductase (BRENDA) (part 7 of 17)
Reaction: 2 glutathione +

Inhibitors (-) (continued):
- epicatechin gallate (slightly, catechin, non-competitive with both NADPH and GSSG, influence on glutathione recognition); Bos taurus [Iio 1993]
- epigallocatechin (slightly, catechin, non-competitive with both NADPH and GSSG, influence on glutathione recognition); Bos taurus [Iio 1993]
- epigallocatechin gallate (catechin, non-competitive with both NADPH and GSSG, influence on glutathione recognition); Bos taurus [Iio 1993]
- ethyl [5-(3,5-dichlorophenyl)-1,3-dioxo-3,5,5a,9a-tetrahydropyrido[3,4-b]quinoxalin-2(1H)-yl]acetate; Homo sapiens, Plasmodium falciparum [Sarma 2003]
- ethyl [5-(3-chlorophenyl)-1,3-dioxo-3,5,5a,9a-tetrahydropyrido[3,4-b]quinoxalin-2(1H)-yl]acetate; Homo sapiens [Sarma 2003]
- etomidate (competitive inhibition); Homo sapiens [Senturk 2009]
- FAD; Homo sapiens [Moroff 1978]
- Fe(NO3)2; Allochromatium vinosum [Chung 1975]
- Fe2+ (addition of exogenous Fe2+ (but not Fe3+) potentiates NADPH-induced inactivation of glutathione reductase, after a 2 min incubation period, 0.05 mM Fe2+ plus 0.3 mM NADPH induce 57% loss of enzyme activity); Saccharomyces cerevisiae [Cardoso 2008]
- Fe2+ (competitive inhibition); Oncorhynchus mykiss [Ekinci 2013]
- Fe2+ (root enzyme inhibited, chloroplast enzyme only slightly); Pisum sativum [Bielawski 1986]
- Fe3+; Euglena gracilis, Cyberlindnera mrakii, Oncorhynchus mykiss [Shigeoka 1987, Miki 1996, Tekman 2008]
- FeCl2 (0.25 mM, 55.5% loss of activity); Psychrobacter sp. ANT206 [Wang 2020]
- fisetin (flavonol, non-competitive with both NADPH and GSSG, influence on glutathione recognition); Bos taurus [Iio 1993]
- FMN; Homo sapiens [Moroff 1978]
- Furosemide (noncompetitive); Rattus norvegicus [Adem 2016]
- gadopentetic acid (non-competitive inhibition); Homo sapiens [Karaman 2012]
- gallic acid (slightly); Bos taurus [Iio 1993]
- glutathione; Homo sapiens [Worthington 1976]
- glutathione (1 mM); Euglena gracilis [Shigeoka 1987]
- glutathione (GSH functions as an inhibitor at relatively high concentrations (41 mM), and also only in the lower substrate concentration range); Phaeodactylum tricornutum [Arias 2010]
- glutathione (GSSG, 12 mM, 25% inhibition); Rhodospirillum rubrum [Boll 1969]
- glutathione (competitive); Oncorhynchus mykiss [Tekman 2008]
- glutathione (inhibits the turtle liver GR only at high concentrations (6 mM), although this I50 value is within the physiological range of GSH concentrations in most cell types); Trachemys scripta [Willmore 2007]
- glutathione (product inhibition); Homo sapiens, Mus musculus, Spinacia oleracea, Allochromatium vinosum, Bos taurus, Setaria cervi [Williams 1976, Lopez-Barea 1979, Halliwell 1978, Chung 1975, Erat 2003, Arora 2013]
- glutathione (uncompetitive product inhibition); Triticum turgidum subsp. durum [De Lamotte 2000]
- GSH (With regard to GSSG as variable substrate at fixed NADPH concentration (0.1 mM), GSH is a non-competitive inhibitor. With regard to NADPH as variable substrate at fixed GSSG concentration, GSH is a non-competitive inhibitor); Bos taurus [Ulusu 2007]
- GSSG; Moniezia expansa [McCallum 1995]
- H2O2 (inactivates with the cleavage of a peptide bond of the enzyme. Inactivation/fragmentation is prevented by addition of catalase); Saccharomyces cerevisiae [Murakami 2014]
- Haemin (mediates covalent cross-linking and degradation of the enzyme); Saccharomyces cerevisiae [Schirmer 1989]
- Hg2+; Rattus norvegicus, Achromobacter starkeyi, Euglena gracilis, Acidithiobacillus thiooxidans, Chlamydomonas reinhardtii, Oncorhynchus mykiss [Schirmer 1989, Ruiz-Herrera 1968, Shigeoka 1987, Tano 1976, Serrano 1993, Tekman 2008]
- Hg2+ (complete inhibition at 1 mM); Chlamydomonas reinhardtii [Takeda 1993]
- HgCl2 (0.25 mM, 89.1% loss of activity); Psychrobacter sp. ANT206 [Wang 2020]
- hydroxymethylacylfulvene (irreversible inhibition, less than 10% residual activity at 1.25 mM, inhibition by 0.625 or 1.25 mM hydroxymethylacylfulvene is reduced by 45% in the presence of NDPH); Saccharomyces cerevisiae [Liu 2009]
- hypericin (when is glutathione disulfide is the variable substrate, hypericin inhibits the enzyme competitively); Saccharomyces cerevisiae [Dalmizrak 2018]
- hypolaetin 7-O-[6'''-O-acetyl-beta-D-allopyranosyl-(1->2)]-beta-D-glucopyranoside; Bos taurus [Tandogan 2011]
- illudin S; Saccharomyces cerevisiae [Liu 2009]
- Imipenem (competitive inhibition); Homo sapiens [Senturk 2008]
- Iodide; Hemicentrotus pulcherrimus [Ii 1974]
- Iodine; Saccharomyces cerevisiae [Schirmer 1989]
- iodoacetamide; Homo sapiens, Saccharomyces cerevisiae [Schirmer 1989]
- iodoacetate; Achromobacter starkeyi, Spinacia oleracea [Ruiz-Herrera 1968, Halliwell 1978]
- iodoacetate (in presence but not in absence of reduced coenzyme); Saccharomyces cerevisiae [Colman 1971]
- isoscutellarein 7-O-[6'''-O-acetyl-beta-D-allopyranosyl-(1->2)]-beta-D-glucopyranoside; Bos taurus [Tandogan 2011]
- K+ (inhibitory in 0.1-1.0 M concentration range); Setaria cervi [Arora 2013]
- kaempferol (slightly, flavonol, non-competitive with both NADPH and GSSG, influence on glutathione recognition); Bos taurus [Iio 1993]
- KCl; Equus caballus [Garcia-Alfonso 1993]
- KCl (0.25 mM, 9.7% loss of activity); Psychrobacter sp. ANT206 [Wang 2020]
- KCl (IC50: 0.51 M); Trachemys scripta [Willmore 2007]
- Ketoprofen (competitive inhibition); Homo sapiens [Senturk 2009]
- ketotifen (non-competitive inhibition); Homo sapiens [Karaman 2012]
- KI; Allochromatium vinosum, Equus caballus [Chung 1975, Garcia-Alfonso 1993]
- KNO3; Equus caballus [Garcia-Alfonso 1993]
- L-gamma-glutamyl-2-methyl-L-cysteinyl-glycine disulfide (competitive inhibitor); Saccharomyces cerevisiae [Kedrowski 2014]
- lornoxicam (competitive inhibition); Homo sapiens [Senturk 2009]
- Melarsen oxide; Homo sapiens, Litomosoides carinii [Schirmer 1989]
- Melarsen oxide (2-step process); Homo sapiens [Cunningham 1994]
- Melarsen oxide (i.e. p-(4,6-diamono-s-triazin-2-yl)aminophenylarsenoxide; potent inhibitor, reversible by excess of thiols, more sensitive with NADPH); Trypanosoma brucei gambiense, Trypanosoma brucei rhodesiense [Cunningham 1994]
- Melatonin (0.08 mM and above); Homo sapiens, Rattus norvegicus [Erat 2006]
- meloxicam (non-competitive inhibition); Homo sapiens [Karaman 2012]
- menadione (IC50: 0.0275 mM); Homo sapiens [Bauer 2006]
- menadione (IC50: 0.042 mM, at pH 6.9 and 25°C in the presence of 1 mM GSSG); Plasmodium falciparum [Bauer 2006]
- menadione (inhibitits activity with GSSG); Homo sapiens, Plasmodium falciparum [Morin 2008]
- mercuric sulfate; Acidithiobacillus thiooxidans [Tano 1976]
- methylene blue (impairs the activity of recombinant form of the enzyme); Neospora caninum [Venancio-Brochi 2021]
- Mg2+; Achromobacter starkeyi, Allochromatium vinosum [Ruiz-Herrera 1968, Chung 1975]
- Mg2+ (non-competitive inhibition); Oncorhynchus mykiss [Ekinci 2013]
- Mn2+; Achromobacter starkeyi, Euglena gracilis, Allochromatium vinosum, Lithobates sylvaticus [Ruiz-Herrera 1968, Shigeoka 1987, Chung 1975, Dawson 2017]
- Mn2+ (40% inhibition); Chlamydomonas reinhardtii [Takeda 1993]
- Mn2+ (non-competitive inhibition); Oncorhynchus mykiss [Ekinci 2013]
- Mn2+ (slightly); Chlamydomonas reinhardtii [Serrano 1993]
- monohydrated complex of cisplatin (0.01-0.2 mM); Saccharomyces cerevisiae [Witte 2005]
- morin (slightly, flavonol, non-competitive with both NADPH and GSSG, influence on glutathione recognition); Bos taurus [Iio 1993]
- morphine (competitive inhibition); Homo sapiens [Senturk 2009]
- myricetin (flavonol, non-competitive with both NADPH and GSSG, influence on glutathione recognition); Bos taurus [Iio 1993]
- N,N'-bis(trans-4-hydroxycyclohexyl)-N'-nitrosourea; Rattus norvegicus [Schirmer 1989]
- N,N,2-trimethyl-3-(10H-phenothiazin-10-yl)propan-1-amine; Homo sapiens [Iribarne 2009]
- N,N-dimethyl-1-(10H-phenothiazin-10-yl)propan-2-amine; Homo sapiens [Iribarne 2009]
- N,N-dimethyl-3-(10H-phenothiazin-10-yl)propan-1-aminium; Homo sapiens [Iribarne 2009]
- N,N-dimethyl-3-[2-(trifluoromethyl)-10H-phenothiazin-10-yl]propan-1-aminium; Homo sapiens [Iribarne 2009]
- N-(2-cyanoethyl)-9-(3-methyl-1,4-dioxo-1,4-dihydronaphthalen-2-yl)nonanamide; Homo sapiens, Plasmodium falciparum [Grellier 2010]
- N-Acetylimidazole; Setaria cervi [Yadav 2013]
- N-Alkylmaleimide; Saccharomyces cerevisiae [Schirmer 1989]
- N-ethylmaleimide; Saccharomyces cerevisiae, Euglena gracilis, Anabaena sp., Spinacia oleracea, Allochromatium vinosum, Rhodospirillum rubrum, Chlamydomonas reinhardtii, Setaria cervi [Williams 1976, Shigeoka 1987, Serrano 1984, Halliwell 1978, Chung 1975, Boll 1969, Takeda 1993, Yadav 2013]
- N-ethylmaleimide (chloroplast enzyme, 90% inhibition at 1 mM, partially reversible by GSSG 0.5 mM); Triticum aestivum [Lascano 2001]
- N-ethylmaleimide (root enzyme is slightly more sensitive than chloroplast enzyme); Pisum sativum [Bielawski 1986]
- N-ethylmaleimide (slight); Achromobacter starkeyi [Ruiz-Herrera 1968]
- Na+; Moniezia expansa [McCallum 1995]
- Na+ (inhibitory in 0.1-1.0 M concentration range); Setaria cervi [Arora 2013]
- Na2S2O3; Equus caballus [Garcia-Alfonso 1993]
- Na2SO4 (IC50: 0.45 M); Trachemys scripta [Willmore 2007]
- NaBr (above 0.2 M); Homo sapiens [Moroff 1978]
- NaCl; Equus caballus [Garcia-Alfonso 1993]
- NaCl (IC50: 0.55 M); Trachemys scripta [Willmore 2007]
- NADH; Phycomyces blakesleeanus, Homo sapiens [Montero 1988, Worthington 1976]
- NADH (at concentration above 0.3 mM); Mus musculus [Lopez-Barea 1979]
- NADH-X; Homo sapiens [Nakashima 1976]
- NADP+; Homo sapiens, Rattus norvegicus, Saccharomyces cerevisiae [Williams 1976, Moroff 1978, Nakashima 1976, Carlberg 1975]
- NADP+ (1 mM); Euglena gracilis [Shigeoka 1987]
- NADP+ (With regard to GSSG as variable substrate at fixed NADPH concentration, NADP+ is an uncompetitive inhibitor. With regard to NADPH as variable substrate at fixed GSSG concentration, NADP+ is a competitive inhibitor); Bos taurus [Ulusu 2007]
- NADP+ (competitive); Oncorhynchus mykiss, Haemonchus contortus [Tekman 2008, Plancarte 2017]
- NADP+ (competitive against NADPH); Homo sapiens, Mus musculus, Spinacia oleracea, Triticum turgidum subsp. durum [Worthington 1976, Lopez-Barea 1979, Halliwell 1978, De Lamotte 2000]
- NADP+ (competitive product inhibition regarding NADPH and non-competitive product inhibition regarding glutathione disulfide, however, NADP+ (up to 1m M) is not inhibitor when assays are performed at 1 mM glutathione disulfide and 300 mM NADPH); Phaeodactylum tricornutum [Arias 2010]
- NADP+ (product inhibition); Bos taurus, Setaria cervi [Erat 2003, Arora 2013]
- NADPH; Homo sapiens, Phycomyces blakesleeanus [Williams 1976, Montero 1988]
- NADPH (58% inhibition at 0.3 mM after 60 min incubation, exogenously added antioxidants including ethanol, dimethylsulfoxide and 2-deoxyribose do not protect glutathione reductase against NADPH-induced inactivation, whilst addition of exogenous Fe2+ (but not Fe3+) potentiates the inactivation, removal of oxygen from the medium leads to increased inhibition of glutathione reductase, whereas pre-incubation of the Fe2+-containing medium for 30 min under normoxic conditions prior to the addition of GR abolishes the enzyme inactivation by NADPH); Saccharomyces cerevisiae [Cardoso 2008]
- NADPH (at concentration above 0.3 mM); Mus musculus [Lopez-Barea 1979]
- NADPH (chloroplast enzyme, 50% inhibition at 0.1 mM); Triticum aestivum [Lascano 2001]
- NADPH (derivatives); Homo sapiens [Nakashima 1976]
- NADPH (no inhibition); Pisum sativum [Connell 1986]
- NADPH (promotes formation of aggregates, reversible by thiols, e.g. glutathione or 2-mercaptoethanol); Homo sapiens [Worthington 1976]
- NADPH (protection by NADP+); Homo sapiens [Cunningham 1994]
- NADPH (reversible reductive inactivation with isozyme GR-1H and slightly with GR-2H); Picea rubens [Hausladen 1994]
- NADPH (slow inactivation in vitro due to inter- or intramolecular disulfide formation); Homo sapiens [Krauth-Siegel 1989]
- NADPH-X; Homo sapiens [Nakashima 1976]
- new methylene blue; Neospora caninum [Venancio-Brochi 2021]
- NH4+ (inhibitory in 0.1-1.0 M concentration range); Setaria cervi [Arora 2013]
- NH4Cl (IC50: 0.62 M); Trachemys scripta [Willmore 2007]
- Ni2+; Euglena gracilis, Phaeodactylum tricornutum [Shigeoka 1987, Arias 2010]
- Ni2+ (80% inhibition); Chlamydomonas reinhardtii [Takeda 1993]
- Ni2+ (inhibition is competitive with respect to GSSG and uncompetitive with respect to NADPH); Saccharomyces cerevisiae [Tandogan 2007]
- Ni2+ (non-competitive inhibition with respect to GSSG and uncompetitive inhibition with respect to NADPH); Bos taurus [Tandogan 2010b]
- Ni2+ (noncompetitive inhibition with respect to glutathione disulfide and uncompetitive with respect to NADPH); Bos taurus [Tandogan 2010c]
- Ni2+ (slightly); Cyberlindnera mrakii [Miki 1996]
- Nicotine (0.5 mg/kg, significant inhibition of enzymatic activity in liver (61.5%), lung (65%), heart (70.5%), stomach (72.5%), kidney (64%) and testicle (71.5%)); Rattus norvegicus [Erat 2007]
- nifurtimox; Homo sapiens, Rattus norvegicus [Schirmer 1989]
- Nitrofurantoin; Allochromatium vinosum, Bos taurus, Escherichia coli, Homo sapiens, Meriones unguiculatus, Mus musculus, Oryctolagus cuniculus, Penicillium chrysogenum, Plasmodium vinckei, Rattus norvegicus, Saccharomyces cerevisiae, Scombridae, Spinacia oleracea, Sus scrofa, Moniezia expansa [Schirmer 1989, McCallum 1995]
- Nitrofurantoin (non-competitive); Homo sapiens [Moroff 1978]
- nitrofurazone; Moniezia expansa [McCallum 1995]
- Nitrogen mustard; Homo sapiens [Schirmer 1989]
- NO3-; Rhodospirillum rubrum [Boll 1969]
- ornidazole (competitive inhibition); Homo sapiens [Senturk 2008]
- oxaliplatin (0.01-0.2 mM); Saccharomyces cerevisiae [Witte 2005]
- p-chloromercuribenzoate; Euglena gracilis, Acidithiobacillus thiooxidans, Rhodospirillum rubrum, Chlamydomonas reinhardtii, Cyberlindnera mrakii [Shigeoka 1987, Tano 1976, Boll 1969, Takeda 1993, Miki 1996]
- p-chloromercuribenzoate (chloroplast enzyme, 96% inhibition at 1 mM); Triticum aestivum [Lascano 2001]
- p-chloromercuriphenyl sulfonate; Saccharomyces cerevisiae [Williams 1976]
- p-hydroxymercuribenzoate; Allochromatium vinosum, Escherichia coli, Meriones unguiculatus, Oryctolagus cuniculus, Rattus norvegicus [Schirmer 1989, Zanetti 1979, Malaisse 1985, Le Trang 1983, Chung 1975]
- p-hydroxymercuribenzoate (chloroplast enzyme is slightly more sensitive than root enzyme); Pisum sativum [Bielawski 1986]
- Pb(NO3)2 (0.25 mM, complete loss of activity); Psychrobacter sp. ANT206 [Wang 2020]
- Pb2+; Oncorhynchus mykiss, Populus trichocarpa [Tekman 2008, Liu 2020]
- peroxynitrite (40% inhibition of activity with 0.1 mM, 72% inhibition of activity with 0.2 mM); Schizosaccharomyces pombe [Sahoo 2006]
- peroxynitrite (inactivation by modification of Tyr114 and Tyr106); Homo sapiens, Plasmodium falciparum [Savvides 2002]
- peroxynitrite (inactivation of enzyme by formation of nitrotyrosine near the catalytic center, 2.5fold increased Km-value and 1.7fold decreased Vmax, molecular modeling); Bos taurus [Francescutti 1996]
- phenethyl isothiocyanate; Homo sapiens [Hu 2007]
- phenyl mercuric acetate; Saccharomyces cerevisiae [Williams 1976]
- phenyl mercuric acetate (total inhibition); Chlamydomonas reinhardtii [Serrano 1993]
- Phenylarsonous acid; Saccharomyces cerevisiae [Schirmer 1989]
- Phenylglyoxal; Homo sapiens, Saccharomyces cerevisiae [Schirmer 1989]
- Phenylglyoxal (slightly); Chlamydomonas reinhardtii [Serrano 1993]
- Phenylmethylsulfonylfluoride (i.e. PMSF, chloroplast enzyme, slight inhibition); Triticum aestivum [Lascano 2001]
- phenyramidol (competitive inhibition); Homo sapiens [Karaman 2012]
- phosphate buffer; Homo sapiens [Williams 1976]
- propofol (noncompetitive inhibition); Homo sapiens [Senturk 2009]
- putrescine (the early decrease of glutathione reductase activity in leaves treated with polyamines can be due to a direct interaction of these compounds with the enzyme); Spinacia oleracea [Erat 2008]
- pyridoxal 5'-phosphate (70% inactivation, due to specific modification of an epsilon-amino group lysine residue); Saccharomyces cerevisiae [Pandey 1997]
- quercetin (flavonol, non-competitive with both NADPH and GSSG, influence on glutathione recognition); Bos taurus [Iio 1993]
- quinoxaline-5,8-dione (inhibitits activity with GSSG); Homo sapiens, Plasmodium falciparum [Morin 2008]
- riboflavin; Homo sapiens [Moroff 1978]
- rifamycin (competitive inhibition); Homo sapiens [Senturk 2008]
- rutin (slightly, flavonol glycoside, non-competitive with both NADPH and GSSG, influence on glutathione recognition); Bos taurus [Iio 1993]
- S-(2,4-dinitrophenyl)-glutathione; Homo sapiens [Schirmer 1989]
- Sn2+ (non-competitive inhibition); Oncorhynchus mykiss [Ekinci 2013]
- SO42-; Rhodospirillum rubrum [Boll 1969]
- Sodium acetate (IC50: 0.77 M); Trachemys scripta [Willmore 2007]
- spermidine (the early decrease of glutathione reductase activity in leaves treated with polyamines can be due to a direct interaction of these compounds with the enzyme); Spinacia oleracea [Erat 2008]
- spermine (the early decrease of glutathione reductase activity in leaves treated with polyamines can be due to a direct interaction of these compounds with the enzyme); Spinacia oleracea [Erat 2008]
- sulfanylacetamide (competitive inhibition); Homo sapiens [Senturk 2008]
- sulfhydryl reagents (in presence but not in absence of reduced coenzyme); Saccharomyces cerevisiae [Colman 1971]
- sulforaphane; Homo sapiens [Hu 2007]
- tenoxicam (competitive inhibition); Homo sapiens [Senturk 2009]
- tetrakis(2-amino-1,3,5-triazine)copper(II) bromide; Spinacia oleracea [Rodionova 2017]
- tetramethyl-1,4-benzoquinone; Homo sapiens [Grellier 2010]
- tetramethyl-1,4-benzoquinone (complete inhibition at 0.05 mM); Plasmodium falciparum [Grellier 2010]
- TH-302 (TH-302 at 300 mg/kg significantly inhibits glutathione reductase activity by 60% as compared with the controls, at 3 h after the injection); Mus musculus [Li 2010]
- toluidine blue O; Neospora caninum [Venancio-Brochi 2021]
- trans-(1S(R),2S(R))-2-hydroxycyclohexyl nitrate (non-competitive inhibition); Homo sapiens [Sentuerk 2009]
- trans-(1S(R),2S(R))-2-hydroxycyclooctyl nitrate (non-competitive inhibition); Homo sapiens [Sentuerk 2009]
- trans-(1S(R),6S(R))-6-hydroxycyclohex-3-enyl nitrate (non-competitive inhibition); Homo sapiens [Sentuerk 2009]
- trans-(1S(R),8S(R),Z)-8-hydroxycyclooct-4-enyl nitrate (non-competitive inhibition); Homo sapiens [Sentuerk 2009]
- trans-(R(S))-2-hydroxy-1-phenylethyl nitrate (non-competitive inhibition); Homo sapiens [Sentuerk 2009]
- trimethyl-1,4-benzoquinone; Homo sapiens [Grellier 2010]
- trimethyl-1,4-benzoquinone (84% inhibition at 0.05 mM); Plasmodium falciparum [Grellier 2010]
- trimethyl-aziridinyl-1,4-benzoquinone; Homo sapiens [Grellier 2010]
- trimethyl-aziridinyl-1,4-benzoquinone (complete inhibition at 0.05 mM); Plasmodium falciparum [Grellier 2010]
- Urea (activation: 0.4-0.6 M, inactivation at higher concentration); Limnospira maxima [Rendon 1986]
- Vancomycin (noncompetitive inhibition); Homo sapiens [Senturk 2008]
- Zn2+; Homo sapiens, Rattus norvegicus, Spinacia oleracea, Euglena gracilis, Chlamydomonas reinhardtii, Cyberlindnera mrakii, Cyprinus carpio, Populus trichocarpa [Schirmer 1989, Shigeoka 1987, Halliwell 1978, Serrano 1993, Miki 1996, Franco 2008, Liu 2020]
- Zn2+ (2 mM, complete inhibition); Haemonchus contortus [Plancarte 2017]
- Zn2+ (75% inhibition); Chlamydomonas reinhardtii [Takeda 1993]
- Zn2+ (GRase-1 is very sensitive to inhibition by Zn2+); Phaeodactylum tricornutum [Arias 2010]
- Zn2+ (Zn acetate at concentrations of 0.1 mM or greater inactivate glutathione reductase via an NADPH-dependent mechanism. Zn2+ is a highly effective inhibitor of glutathione reductase activity in astrocytes. This inhibition impairs their capacity to detoxify H2O2); Rattus norvegicus [Bishop 2007]
- Zn2+ (chloroplast enzyme, 94% inhibition at 0.5 mM, reversible and competitive to GSSG); Triticum aestivum [Lascano 2001]
- Zn2+ (competitive inhibition); Oncorhynchus mykiss [Ekinci 2013]
- Zn2+ (glutathione reductase is non-competitively inhibited up to 2 mM and activated above this concentration); Saccharomyces cerevisiae [Tandogan 2007]
- Zn2+ (in the presence of 1 mM Zn2+, approximately 55% of residual activity is detected); Ipomoea batatas [Chen 2009]
- Zn2+ (inhibition increased by NADPH); Anabaena sp. [Serrano 1984]
- Zn2+ (non-competitive inhibition with respect to both NADPH and GSSG); Bos taurus [Tandogan 2010b]
- Zn2+ (noncompetitive inhibition with respect to both glutathione disulfide and NADPH); Bos taurus [Tandogan 2010c]
- Zn2+ (root enzyme inhibited, chloroplast enzyme very slightly); Pisum sativum [Bielawski 1986]
- ZnCl2 (0.25 mM, 66.4% loss of activity); Psychrobacter sp. ANT206 [Wang 2020]

References:
[Williams 1976] Williams, C.H. Flavin-containing dehydrogenases (1976), The Enzymes, 3rd Ed. (Boyer, P. D. , ed. ), 13, 89-173.
[Schirmer 1989] Schirmer, R.H.; Krauth-Siegel, R.L.; Schulz, G.E. Glutathione reductase (1989), Coenzymes and cofactors, Glutathione, Chem. Biochem. Med. Aspects Pt. A (Dolphin D, Poulson R, Avromonic O, eds. ) John Wiley & Sons, New York, 3, 553-596.
[Colman 1971] Colman, R.F. Glutathione reductase (yeast) (1971), Methods Enzymol., 17, 500-503.
[Moroff 1978] Moroff, G.; Kosow, D.P. Characterization of human platelet glutathione reductase (1978), Biochim. Biophys. Acta, 527, 327-336.
[Ruiz-Herrera 1968] Ruiz-Herrera, J.; Amezcua-Ortega, R.; Trujillo, A. Purification and properties of a disulfide reductase obtained from Achromobacter starkeyi (1968), J. Biol. Chem., 243, 4083-4088.
[Montero 1988] Montero, S.; De Arriaga, D.; Soler, J. Purification and characterization of glutathione reductase from mycelium of Phycomyces blakesleeanus (1988), Biochim. Biophys. Acta, 952, 56-66.
[Shigeoka 1987] Shigeoka, S.; Onishi, T.; Nakano, Y.; Kitaoka, S. Characterization and physiological function of glutathione reductase in Euglena gracilis z (1987), Biochem. J., 242, 511-515.
[Worthington 1976] Worthington, D.J.; Rosemeyer, M.A. Glutathione reductase from human erythrocytes. Catalytic properties and aggregation (1976), Eur. J. Biochem., 67, 231-238.
[Nakashima 1976] Nakashima, K.; Miwa, S.; Yamauchi, K. Human erythrocyte glutathione reductase. I. Purification and properties (1976), Biochim. Biophys. Acta, 445, 309-323.
[Connell 1986] Connell, J.P.; Mullet, J.E. Pea chloroplast glutathione reductase: purification and characterization (1986), Plant Physiol., 82, 351-356.
[Bielawski 1986] Bielawski, W.; Joy, K.W. Properties of glutathione reductase from chloroplasts and roots of pea (1986), Phytochemistry, 25, 2261-2265.
[Rendon 1986] Rendon, J.L.; Calcagno, M.; Mendoza-Hernandez, G.; Ondarza, R.N. Purification, properties, and oligomeric structure of glutathione reductase from the cyanobacterium Spirulina maxima (1986), Arch. Biochem. Biophys., 248, 215-223.
[Zanetti 1979] Zanetti, G. Rabbit liver glutathione reductase. Purification and properties (1979), Arch. Biochem. Biophys., 198, 241-246.
[Malaisse 1985] Malaisse, W.J.; Dufrane, S.P.; Mathias, P.C.F.; Carpinelli, A.R.; Malaisse-Lagae, F.; Garcia-Morales, P.; Valverde, I.; Sener, A. The coupling of metabolic to secretory events in pancreatic islets. The possible role of glutathione reductase (1985), Biochim. Biophys. Acta, 844, 256-264.
[Le Trang 1983] Le Trang, N.; Bhargava, K.K.; Cerami, A. Purification of glutathione reductase from gerbil liver in two steps (1983), Anal. Biochem., 133, 94-99.
[Serrano 1984] Serrano, A.; Rivas, J.; Losada, M. Purification and properties of glutathione reductase from the cyanobacterium Anabaena sp. strain 7119 (1984), J. Bacteriol., 158, 317-324.
[Lopez-Barea 1979] Lopez-Barea, J.; Lee, C.Y. Mouse-liver glutathione reductase. Purification, kinetics, and regulation (1979), Eur. J. Biochem., 98, 487-499.
[Halliwell 1978] Halliwell, B.; Foyer, C.H. Properties and physiological function of a glutathione reductase purified from spinach leaves by affinity chromatography (1978), Planta, 139, 9-17.
[Tano 1976] Tano, T.; Ishii, K.; Sugio, T.; Imai, K. A NADPH:glutathione oxidoreductase isolated from Thiobacillus thiooxidans (1976), Agric. Biol. Chem., 40, 1879-1880.
[Carlberg 1975] Carlberg, I.; Mannervik, B. Purification and characterization of the flavoenzyme glutathione reductase from rat liver (1975), J. Biol. Chem., 250, 5475-5480.
[Chung 1975] Chung, Y.C.; Hurlbert, R.E. Purification and properties of the glutathione reductase of Chromatium vinosum (1975), J. Bacteriol., 123, 203-211.
[Ii 1974] Ii, I.; Sakai, H. Glutathione reductase in the sea urchin egg. I. Purification and general properties (1974), Biochim. Biophys. Acta, 350, 141-150.
[Boll 1969] Boll, M. Glutathione reductase from Rhodospirillum rubrum (1969), Arch. Mikrobiol., 66, 374-388.
[McCallum 1995] McCallum, M.J.; Barrett, J. The purification and properties of glutathione reductase from the cestode Moniezia expansa (1995), Int. J. Biochem. Cell Biol., 27, 393-401.
[Garcia-Alfonso 1993] Garcia-Alfonso, C.; Martinez-Galisteo, E.; Llobell, A.; Barcena, J.A.; Lopez-Barea, J. Horse-liver glutathione reductase: purification and characterization (1993), Int. J. Biochem., 25, 61-68.
[Hausladen 1994] Hausladen, A.; Alscher, R.G. Cold-hardiness-specific glutathione reductase isoenzymes in red spruce. Thermal dependence of kinetic parameters and possible regulatory mechanisms (1994), Plant Physiol., 105, 215-223.
[Serrano 1993] Serrano, A.; Llobell, A. Occurrence of two isoforms of glutathione reductase in the green alga Chlamydomonas reinhardtii (1993), Planta, 190, 199-205.
[Cunningham 1994] Cunningham, M.L.; Zvelebil, M.J.J.M.; Fairlamb, A.H. Mechanism of inhibition of trypanothione reductase and glutathione reductase by trivalent organic arsenicals (1994), Eur. J. Biochem., 221, 285-295.
[Takeda 1993] Takeda, T.; Ishikawa, T.; Shigeoka, S.; Hirayama, O.; Mitsunaga, T. Purification and characterization of glutathione reductase from Chlamydomonas reinhardtii (1993), J. Gen. Microbiol., 139, 2233-2238.
[Pandey 1997] Pandey, A.; Iyengar, L.; Katiyar, S.S. Modification of an essential amino group of glutathione reductase from yeast by pyridoxal 5'-phosphate (1997), J. Enzyme Inhib., 12, 143-154.
[Francescutti 1996] Francescutti, D.; Baldwin, J.; Lee, L.; Mutus, B. Peroxynitrite modification of glutathione reductase: modeling studies and kinetic evidence suggest the modification of tyrosines at the glutathione disulfide binding site (1996), Protein Eng., 9, 189-194.
[Iio 1993] Iio, M.; Kawaguchi, H.; Sakota, Y.; Otonari, J.; Nitahara, H. Effects of polyphenols, including flavonoids, on glutathione S-transferase and glutathione reductase (1993), Biosci. Biotechnol. Biochem., 57, 1678-1680.
[Miki 1996] Miki, T.; Tsujimoto, Y.; Miyabe, S.; Sugiyama, K.i.; Izawa, S.; Inoue, Y.; Kimura, A. Oxidative stress response in yeast: purification and characterization of glutathione reductase from Hansenula mrakii (1996), Biosci. Biotechnol. Biochem., 60, 1207-1209.
[De Lamotte 2000] De Lamotte, F.; Vianey-Liaud, N.; Duviau, M.P.; Kobrehel, K. Glutathione reductase in wheat grain. 1. Isolation and characterization (2000), J. Agric. Food Chem., 48, 4978-4983.
[Lascano 2001] Lascano, H.R.; Casano, L.M.; Melchiorre, M.N.; Trippi, V.S. Biochemical and molecular characterisation of wheat chloroplastic glutathione reductase (2001), Biol. Plant., 44, 509-516.
[Krauth-Siegel 1989] Krauth-Siegel, R.L.; Jockers-Scheruebl, M.C.; Becker, K.; Schirmer, R.H. NADPH-dependent disulphide reductases (1989), Biochem. Soc. Trans., 17, 315-317.
[Savvides 2002] Savvides, S.N.; Scheiwein, M.; Bohme, C.C.; Arteel, G.E.; Karplus, P.A.; Becker, K.; Schirmer, R.H. Crystal structure of the antioxidant enzyme glutathione reductase inactivated by peroxynitrite (2002), J. Biol. Chem., 277, 2779-2784.
[Sarma 2003] Sarma, G.N.; Savvides, S.N.; Becker, K.; Schirmer, M.; Schirmer, R.H.; Karplus, P.A. Glutathione reductase of the malarial parasite Plasmodium falciparum: crystal structure and inhibitor development (2003), J. Mol. Biol., 328, 893-907.
[Erat 2003] Erat, M.; Sakiroglu, H.; Ciftci, M. Purification and characterization of glutathione reductase from bovine erythrocytes (2003), Prep. Biochem. Biotechnol., 33, 283-300.
[Erat 2006] Erat, M.; Ciftci, M. Effect of melatonin on enzyme activities of glutathione reductase from human erythrocytes in vitro and from rat erythrocytes in vivo (2006), Eur. J. Pharmacol., 537, 59-63.
[Erat 2007] Erat, M.; Ciftci, M.; Gumustekin, K.; Gul, M. Effects of nicotine and vitamin E on glutathione reductase activity in some rat tissues in vivo and in vitro (2007), Eur. J. Pharmacol., 554, 92-97.
[Witte 2005] Witte, A.B.; Anestal, K.; Jerremalm, E.; Ehrsson, H.; Arner, E.S. Inhibition of thioredoxin reductase but not of glutathione reductase by the major classes of alkylating and platinum-containing anticancer compounds (2005), Free Radic. Biol. Med., 39, 696-703.
[Sahoo 2006] Sahoo, R.; Dutta, T.; Das, A.; Sinha Ray, S.; Sengupta, R.; Ghosh, S. Effect of nitrosative stress on Schizosaccharomyces pombe: inactivation of glutathione reductase by peroxynitrite (2006), Free Radic. Biol. Med., 40, 625-631.
[Bauer 2006] Bauer, H.; Fritz-Wolf, K.; Winzer, A.; Kuehner, S.; Little, S.; Yardley, V.; Vezin, H.; Palfey, B.; Schirmer, R.H.; Davioud-Charvet, E. A fluoro analogue of the menadione derivative 6-[2-(3-methyl)-1,4-naphthoquinolyl]hexanoic acid is a suicide substrate of glutathione reductase. Crystal structure of the alkylated human enzyme (2006), J. Am. Chem. Soc., 128, 10784-10794.
[Willmore 2007] Willmore, W.G.; Storey, K.B. Purification and properties of glutathione reductase from liver of the anoxia-tolerant turtle, Trachemys scripta elegans (2007), Mol. Cell. Biochem., 297, 139-149.
[Hu 2007] Hu, Y.; Urig, S.; Koncarevic, S.; Wu, X.; Fischer, M.; Rahlfs, S.; Mersch-Sundermann, V.; Becker, K. Glutathione- and thioredoxin-related enzymes are modulated by sulfur-containing chemopreventive agents (2007), Biol. Chem., 388, 1069-1081.
[Tekman 2008] Tekman, B.; Ozdemir, H.; Senturk, M.; Ciftci, M. Purification and characterization of glutathione reductase from rainbow trout (Oncorhynchus mykiss) liver and inhibition effects of metal ions on enzyme activity (2008), Comp. Biochem. Physiol. C, 148, 117-121.
[Bishop 2007] Bishop, G.M.; Dringen, R.; Robinson, S.R. Zinc stimulates the production of toxic reactive oxygen species (ROS) and inhibits glutathione reductase in astrocytes (2007), Free Radic. Biol. Med., 42, 1222-1230.
[Tandogan 2007] Tandogan, B.; Ulusu, N.N. The inhibition kinetics of yeast glutathione reductase by some metal ions (2007), J. Enzyme Inhib. Med. Chem., 22, 489-495.
[Ulusu 2007] Ulusu, N.N.; Tandogan, B. Purification and kinetic properties of glutathione reductase from bovine liver (2007), Mol. Cell. Biochem., 303, 45-51.
[Morin 2008] Morin, C.; Besset, T.; Moutet, J.C.; Fayolle, M.; Brueckner, M.; Limosin, D.; Becker, K.; Davioud-Charvet, E. The aza-analogues of 1,4-naphthoquinones are potent substrates and inhibitors of plasmodial thioredoxin and glutathione reductases and of human erythrocyte glutathione reductase (2008), Org. Biomol. Chem., 6, 2731-2742.
[Erat 2008] Erat, M.; Ozturk, L.; Casano, L.M.; Demir, Y. Effect of polyamines on glutathione reductase activity in spinach (2008), Z. Naturforsch. C, 63, 260-266.
[Sentuerk 2009] Sentuerk, M.; Talaz, O.; Ekinci, D.; Cavdar, H.; Kuefrevio?lu, O.I. In vitro inhibition of human erythrocyte glutathione reductase by some new organic nitrates (2009), Bioorg. Med. Chem. Lett., 19, 3661-3663.
[Cardoso 2008] Cardoso, L.; Ferreira, S.; Hermes-Lima, M. Reductive inactivation of yeast glutathione reductase by Fe(II) and NADPH (2008), Comp. Biochem. Physiol. A, 151, 313-321.
[Chen 2009] Chen, C.J.; Huang, C.Y.; Huang, J.K.; Lin, C.Y.; Lin, C.T. Cloning, expression, and purification of a functional glutathione reductase from sweet potato (Ipomoea batatas [L.] Lam): Kinetic studies and characterization (2009), J. Agric. Food Chem., 57, 4403-4408.
[Senturk 2008] Senturk, M.; Kufrevioglu, O.I.; Ciftci, M. Effects of some antibiotics on human erythrocyte glutathione reductase: an in vitro study (2008), J. Enzyme Inhib. Med. Chem., 23, 144-148.
[Senturk 2009] Senturk, M.; Irfan Kufrevioglu, O.; Ciftci, M. Effects of some analgesic anaesthetic drugs on human erythrocyte glutathione reductase: an in vitro study (2009), J. Enzyme Inhib. Med. Chem., 24, 420-424.
[Iribarne 2009] Iribarne, F.; Paulino, M.; Aguilera, S.; Tapia, O. Assaying phenothiazine derivatives as trypanothione reductase and glutathione reductase inhibitors by theoretical docking and Molecular Dynamics studies (2009), J. Mol. Graph. Model., 28, 371-381.
[Franco 2008] Franco, J.L.; Posser, T.; Mattos, J.J.; Sanchez-Chardi, A.; Trevisan, R.; Oliveira, C.S.; Carvalho, P.S.; Leal, R.B.; Marques, M.R.; Bainy, A.C.; Dafre, A.L. Biochemical alterations in juvenile carp (Cyprinus carpio) exposed to zinc: glutathione reductase as a target (2008), Mar. Environ. Res., 66, 88-89.
[Arias 2010] Arias, D.G.; Marquez, V.E.; Beccaria, A.J.; Guerrero, S.A.; Iglesias, A.A. Purification and characterization of a glutathione reductase from Phaeodactylum tricornutum (2010), Protist, 161, 91-101.
[Grellier 2010] Grellier, P.; Maroziene, A.; Nivinskas, H.; Sarlauskas, J.; Aliverti, A.; Cenas, N. Antiplasmodial activity of quinones: roles of aziridinyl substituents and the inhibition of Plasmodium falciparum glutathione reductase (2010), Arch. Biochem. Biophys., 494, 32-39.
[Li 2010] Li, S.; Zhang, J.; Li, J.; Chen, D.; Matteucci, M.; Curd, J.; Duan, J.X. Inhibition of both thioredoxin reductase and glutathione reductase may contribute to the anticancer mechanism of TH-302 (2010), Biol. Trace Elem. Res., 136, 294-301.
[Tandogan 2010b] Tandogan, B.; Ulusu, N.N. Inhibition of purified bovine liver glutathione reductase with some metal ions (2010), J. Enzyme Inhib. Med. Chem., 25, 68-73.
[Liu 2009] Liu, X.; Sturla, S.J. Profiling patterns of glutathione reductase inhibition by the natural product illudin S and its acylfulvene analogues (2009), Mol. Biosyst., 5, 1013-1024.
[Tandogan 2011] Tandogan, B.; Guevenc, A.; Calis, I.; Ulusu, N.N. In vitro effects of compounds isolated from Sideritis brevibracteata on bovine kidney cortex glutathione reductase (2011), Acta Biochim. Pol., 58, 471-475.
[Karaman 2012] Karaman, M.; Akkemik, E.; Budak, H.; Ciftci, M. In vitro effects of some drugs on human erythrocyte glutathione reductase (2012), J. Enzyme Inhib. Med. Chem., 27, 18-23.
[Ekinci 2013] Ekinci, D.; Sentuerk, M. Assesment of metal inhibition of antioxidant enzyme glutathione reductase from rainbow trout liver (2013), J. Enzyme Inhib. Med. Chem., 28, 11-15.
[Kedrowski 2014] Kedrowski, B.L.; Gutow, J.H.; Stock, G.; Smith, M.; Jordan, C.; Masterson, D.S. Glutathione reductase activity with an oxidized methylated glutathione analog (2014), J. Enzyme Inhib. Med. Chem., 29, 491-494.
[Arora 2013] Arora, K.; Ahmad, R.; Srivastava, A. Purification and characterization of glutathione reductase (E.C. 1.8.1.7) from bovine filarial worms Setaria cervi (2013), J. Parasit. Dis., 37, 94-104.
[Yadav 2013] Yadav, S.S.; Srikanth, E.; Singh, N.; Rathaur, S. Identification of GR and TrxR systems in Setaria cervi: Purification and characterization of glutathione reductase (2013), Parasitol. Int., 62, 193-198.
[Tandogan 2010c] Tandogan, B.; Ulusu, N.N. Comparative in vitro effects of some metal ions on bovine kidney cortex glutathione reductase (2010), Prep. Biochem. Biotechnol., 40, 405-411.
[Murakami 2014] Murakami, K.; Tsubouchi, R.; Fukayama, M.; Yoshino, M. Copper-dependent inhibition and oxidative inactivation with affinity cleavage of yeast glutathione reductase (2014), Biometals, 27, 551-558 .
[Plancarte 2017] Plancarte, A.; Nava, G.; Munguia, J.A. A new thioredoxin reductase with additional glutathione reductase activity in Haemonchus contortus (2017), Exp. Parasitol., 177, 82-92 .
[Adem 2016] Adem, S.; Ciftci, M. Purification and Characterization of glucose 6-phosphate dehydrogenase, 6-phosphogluconate dehydrogenase, and glutathione reductase from rat heart and inhibition effects of furosemide, digoxin, and dopamine on the enzymes aActivities (2016), J. Biochem. Mol. Toxicol., 30, 295-301 .
[Dawson 2017] Dawson, N.J.; Storey, K.B. Passive regeneration of glutathione Glutathione reductase regulation from the freeze-tolerant North American wood frog, Rana sylvatica (2017), J. Exp. Biol., 220, 3162-3171 .
[Rodionova 2017] Rodionova, M.V.; Zharmukhamedov, S.K.; Karacan, M.S.; Venedik, K.B.; Shitov, A.V.; Tunc, T.; Mama?, S.; Kreslavski, V.D.; Karacan, N.; Klimov, V.V.; Allakhverdiev, S.I. Evaluation of new Cu(II) complexes as a novel class of inhibitors against plant carbonic anhydrase, glutathione reductase, and photosynthetic activity in photosystem II (2017), Photosynth. Res., 133, 139-153 .
[Venancio-Brochi 2021] Venancio-Brochi, J.C.; Pereira, L.M.; Calil, F.A.; Teixeira, O.; Baroni, L.; Abreu-Filho, P.G.; Braga, G.U.L.; Nonato, M.C.; Yatsuda, A.P. Glutathione reductase A cytoplasmic antioxidant enzyme and a potential target for phenothiazinium dyes in Neospora caninum (2021), Int. J. Biol. Macromol., 187, 964-975 .
[Wang 2020] Wang, Y.; Wang, Q.; Hou, Y. A new cold-adapted and salt-tolerant glutathione reductase from antarctic psychrophilic bacterium Psychrobacter sp. and its resistance to oxidation (2020), Int. J. Mol. Sci., 21, 420 .
[Dalmizrak 2018] Dalmizrak, O.; Terali, K.; Abdullah, R.K.; Ozer, N. Mechanistic and structural insights into the in vitro inhibitory action of hypericin on glutathione reductase purified from bakers yeast (2018), J. Biochem. Mol. Toxicol., 32, e22051 .
[Liu 2020] Liu, H.J.; Wang, X.; Yang, Z.L.; Ren, L.L.; Qian, T.T. Identification and biochemical characterization of the glutathione reductase family from Populus trichocarpa (2020), Plant Sci., 294, 110459 .